Glucocorticoid effect on target gene expression
Rattus norvegicus pathway, WikiPathways WP1963
Classified as: glucocorticoid signaling pathway

This pathway provides a clear view of the effects of Glucocorticoids on target gene expression when binding to the GR (glucocorticoid receptor). Inhibiting and activiting effects are given as a result of target gene activation.
It summarizes the article of Pelaia et al, 2002, which explains the pathway very detailed.

Interactions:
- Glucocorticoids leads to Glucocorticoid Receptor (Nr3c1):Rras:Hsp70 (Hspa4):p59 (Fkbp4):Hsp90aa1:Hsp90ab1 complex
- Glucocorticoid Receptor (Nr3c1):Rras:Hsp70 (Hspa4):p59 (Fkbp4):Hsp90aa1:Hsp90ab1 complex leads to Glucocorticoid Receptor (Nr3c1):Rras:Hsp70 (Hspa4):p59 (Fkbp4):Hsp90aa1:Hsp90ab1:Glucocorticoids complex (PMID 12551744)
- Glucocorticoid Receptor (Nr3c1):Rras:Hsp70 (Hspa4):p59 (Fkbp4):Hsp90aa1:Hsp90ab1:Glucocorticoids complex leads to (p59 (Fkbp4), Hsp70 (Hspa4), Rras, Hsp90aa1, Hsp90ab1) (dashed line; PMID 12551744)
- Glucocorticoid Receptor (Nr3c1):Rras:Hsp70 (Hspa4):p59 (Fkbp4):Hsp90aa1:Hsp90ab1:Glucocorticoids complex leads to Glucocorticoid Receptor (Nr3c1):Glucocorticoids complex (PMID 12551744)
- (p59 (Fkbp4), Hsp70 (Hspa4), Rras, Hsp90aa1, Hsp90ab1) leads to Glucocorticoid Receptor (Nr3c1):Rras:Hsp70 (Hspa4):p59 (Fkbp4):Hsp90aa1:Hsp90ab1 complex (PMID 9802958)
- Glucocorticoid Receptor (Nr3c1):Glucocorticoids complex leads to Glucocorticoid Receptor (Nr3c1):Glucocorticoids complex (PMID 12551744)
- Glucocorticoid Receptor (Nr3c1):Glucocorticoids complex leads to Nf-kB, etc (Nfkb1):Glucocorticoid Receptor (Nr3c1):Glucocorticoids complex (PMID 12551744)
- Glucocorticoid Receptor (Nr3c1):Glucocorticoids complex leads to GRE [nucleus] (PMID 2667136, 1865905)
- Glucocorticoid Receptor (Nr3c1) [cell] leads to Glucocorticoid Receptor (Nr3c1):Rras:Hsp70 (Hspa4):p59 (Fkbp4):Hsp90aa1:Hsp90ab1 complex (PMID 12551744)
- Nf-kB, etc (Nfkb1) [cell] leads to Nf-kB, etc (Nfkb1):Glucocorticoid Receptor (Nr3c1):Glucocorticoids complex (PMID 12551744)
- Nf-kB, etc (Nfkb1) [cell] leads to RE [nucleus] (PMID 12551744)
- Inhibiting Effects (cytokines, [MAP kinase pathway], chemokines, adhesion molecules, mediator-synthesizing enzymes) inhibits COX-2 (COX2) [cell] (PMID 10487749, 9822711, 2197329)
- IkB-alpha (Nfkbia) [nucleus] inhibits Nf-kB (Nfkb1) [cell] (PMID 10453354, 9090308)
- GILZ (Tsc22d3) [nucleus] inhibits Nf-kB (Nfkb1) [cell] (PMID 11468175, 10637434)
- GITR (Tnfrsf18) [cell] inhibits Nf-kB (Nfkb1) [cell] (PMID 11468175, 10637434)
- lipocortin-1 (Anxa1) [cell] inhibits phospholipase A2 (Pla2g4a) [cell]
- phospholipase A2 (Pla2g4a) [cell] leads to lipid mediators [cell]
- [MAP kinase pathway] [cell] leads to Anti-Inflammatory Proteins [cell]

Also drawn, without a connecting line: Metabolite [cell]

Genes and proteins (14): Fkbp4, Tnfrsf18, COX2, Pla2g4a, Adrb2, Nr3c1, Hspa4, Rras, Hsp90aa1, Hsp90ab1, Nfkb1, Nfkbia, Anxa1, Tsc22d3

Metabolites: Metabolite, Glucocorticoids (CHEBI:24261)

Linked pathways: MAP kinase pathway; DNA unwinding
Diagram labels: Recycling; Cell; Nucleus; Promoter
Literature for components:
- cytokines: PMID 10586893, 10919510, 10948677, 11969362
- Anti-Inflammatory Proteins: PMID 10948677, 9520807, 11969362
- [MAP kinase pathway]: PMID 11807165, 11861597
- beta2 adrenergic receptor (Adrb2): PMID 8049696, 7663795
- Hsp90aa1: PMID 8446107
- Hsp90ab1: PMID 8446107
- chemokines: PMID 10586893, 10919510, 10948677, 11969362
- adhesion molecules: PMID 10586893, 10919510, 10948677, 11969362
- mediator-synthesizing enzymes: PMID 10948677, 11969362
- [DNA unwinding]: PMID 9582280, 10652267, 10958685, 10322454
- lipocortin-1 (Anxa1): PMID 8184489
References:
- Smith DF et al. (1993) Steroid receptors and their associated proteins. Mol Endocrinol. PMID 8446107
- Adcock IM et al. (2000) Molecular mechanisms of corticosteroid actions. Monaldi Arch Chest Dis. PMID 10948677
- Riccardi C et al. (1999) Glucocorticoid hormone-induced modulation of gene expression and regulation of T-cell death: role of GITR and GILZ, two dexamethasone-induced genes. Cell Death Differ. PMID 10637434
- Barnes PJ (1999) Therapeutic strategies for allergic diseases. Nature. PMID 10586893
- Mitchell PJ et al. (1989) Transcriptional regulation in mammalian cells by sequence-specific DNA binding proteins. Science. PMID 2667136
- Pelaia G et al. (2003) Molecular mechanisms of corticosteroid actions in chronic inflammatory airway diseases. Life Sci. PMID 12551744
- Ito K et al. (2000) Glucocorticoid receptor recruitment of histone deacetylase 2 inhibits interleukin-1beta-induced histone H4 acetylation on lysines 8 and 12. Mol Cell Biol. PMID 10958685
- Glass CK et al. (2000) The coregulator exchange in transcriptional functions of nuclear receptors. Genes Dev. PMID 10652267
- Flower RJ et al. (1994) Lipocortin-1: cellular mechanisms and clinical relevance. Trends Pharmacol Sci. PMID 8184489
- Newton R et al. (1998) Repression of cyclooxygenase-2 and prostaglandin E2 release by dexamethasone occurs by transcriptional and post-transcriptional mechanisms involving loss of polyadenylated mRNA. J Biol Chem. PMID 9822711
- Barnes PJ et al. (1998) Efficacy and safety of inhaled corticosteroids. New developments. Am J Respir Crit Care Med. PMID 9520807
- Barnes PJ (2002) Cytokine modulators as novel therapies for asthma. Annu Rev Pharmacol Toxicol. PMID 11807165
- Bickel M et al. (1990) Post-transcriptional regulation of granulocyte-macrophage colony-stimulating factor synthesis in murine T cells. J Immunol. PMID 2197329
- Pelaia G et al. (2000) New perspectives in asthma treatment. Allergy. PMID 10919510
- Umland SP et al. (2002) Review of the molecular and cellular mechanisms of action of glucocorticoids for use in asthma. Pulm Pharmacol Ther. PMID 11969362
- Ayroldi E et al. (2001) Modulation of T-cell activation by the glucocorticoid-induced leucine zipper factor via inhibition of nuclear factor kappaB. Blood. PMID 11468175
- Dong C et al. (2002) MAP kinases in the immune response. Annu Rev Immunol. PMID 11861597
- McKay LI et al. (1999) Molecular control of immune/inflammatory responses: interactions between nuclear factor-kappa B and steroid receptor-signaling pathways. Endocr Rev. PMID 10453354
- Barnes PJ et al. (1997) NF-kappa B: a pivotal role in asthma and a new target for therapy. Trends Pharmacol Sci. PMID 9090308
- Ayer DE (1999) Histone deacetylases: transcriptional repression with SINers and NuRDs. Trends Cell Biol. PMID 10322454
- Barnes PJ (1995) Beta-adrenergic receptors and their regulation. Am J Respir Crit Care Med. PMID 7663795
- Luisi BF et al. (1991) Crystallographic analysis of the interaction of the glucocorticoid receptor with DNA. Nature. PMID 1865905
- Winzen R et al. (1999) The p38 MAP kinase pathway signals for cytokine-induced mRNA stabilization via MAP kinase-activated protein kinase 2 and an AU-rich region-targeted mechanism. EMBO J. PMID 10487749
- Nightingale KP et al. (1998) Histone acetylation facilitates RNA polymerase II transcription of the Drosophila hsp26 gene in chromatin. EMBO J. PMID 9582280
- Bertorelli G et al. (1998) Heat shock protein interactions with the glucocorticoid receptor. Pulm Pharmacol Ther. PMID 9802958
- Pelaia G et al. (1994) Regulation of beta 2-adrenergic receptors and the implications for bronchial asthma: an update. Monaldi Arch Chest Dis. PMID 8049696